Reaction: thiosulfate:3-phospho-L-serine thiosulfotransferase
KEGG reaction R12092

Equation:
O-Phospho-L-serine + Thiosulfate <=> S-Sulfo-L-cysteine + Orthophosphate

Compounds:
* Orthophosphate (C00009, H3PO4)
* Thiosulfate (C00320, HS2O3)
* O-Phospho-L-serine (C01005, C3H8NO6P)
* S-Sulfo-L-cysteine (C05824, C3H7NO5S2)

Substrate-product pairs:
* O-Phospho-L-serine / S-Sulfo-L-cysteine (RC03528)

Pathways:
* Cysteine and methionine metabolism (map00270)
* Metabolic pathways (map01100)

Enzymes:
* S-sulfo-L-cysteine synthase (3-phospho-L-serine-dependent) (EC 2.8.5.1)

Orthologs:
* S-sulfo-L-cysteine synthase (3-phospho-L-serine-dependent) (cysK2, K22847)

Cross-references:
* RHEA: 52423
